MNXR177305: RXN-8751.c

Reaction: hypoxanthine (MNXM732487) + H2O (WATER) = 6,8-dihydroxypurine (MNXM740538)
Not balanced or not checked.
Compounds:
- hypoxanthine (MNXM732487; chebi:17368), C5H4N4O, charge 0, SMILES O=C1NC=NC2=C1NC=N2
- H2O (WATER; mnx:WATER), H2O, charge 0, SMILES [H]O[H]
- 6,8-dihydroxypurine (MNXM740538; chebi:165832), C5H4N4O2, charge 0, SMILES O=C1NC2=C(N1)C(=O)NC=N2

The same reaction in each source database:
- ModelSEED rxn25124 (RXN-8751.c): H2O + HYXN = 6,8-dihydroxypurine
- ModelSEED rxn30968 (RXN-8751; reac_1123): H2O + HYXN = 6,8-dihydroxypurine
- ModelSEED rxn31964 (RXN-8751; rxn1375_g): H2O + HYXN = 6,8-dihydroxypurine
- ModelSEED rxn31966 (RXN-8751; rxn1375_m): H2O + HYXN = 6,8-dihydroxypurine
- ModelSEED rxn31968 (RXN-8751; rxn1375_p): H2O + HYXN = 6,8-dihydroxypurine
- ModelSEED rxn31970 (RXN-8751; rxn1375_r): H2O + HYXN = 6,8-dihydroxypurine
- ModelSEED rxn31974 (RXN-8751; rxn1375_v): H2O + HYXN = 6,8-dihydroxypurine
